Organism: Mus musculus
Source: PhosphoSitePlus regulatory sites

Modified sites with a known effect (2):
- Y315 phosphorylation: QDPCTTIyVAATEPA | function: molecular association, regulation | protein binding: Fyn (induced) | PMID 11477403
- Y335 phosphorylation: EPNPTTVyASVTLPE | function: molecular association, regulation | protein binding: Fyn (induced) | PMID 11477403

Protein: Slamf1 (signaling lymphocytic activation molecule family member 1)
Protein type: Membrane protein, integral; Receptor, misc.
UniProt: Q9QUM4
